iECSE_1348: Phenylalanine Metabolism
Organism: Escherichia coli SE11
1 reaction and 5 genes.

- Hydrogen + O2 + Phenylacetyl-CoA → 1,2-Dihydroxy-1,2-dihydrophenylacetyl-CoA in the cytosol. Phenylacetyl-CoA oxygenase/reductase, encoded by ECSE_1475 and ECSE_1477 and ECSE_1474 and ECSE_1476 and ECSE_1473. MetaNetX MNXR102613.

Genes: ECSE_1475, ECSE_1477, ECSE_1474, ECSE_1476, ECSE_1473